RAB8A (RAB8A, member RAS oncogene family)
Signalling relations curated in SPIKE. Organism: Homo sapiens.

- Member of: Rab GTPases (family)
- Interacts with: PQBP1 (IP) [PMID 16169070, 16713569]; RAB3IP (IP) [PMID 16189514]; BAG6 (IP) [PMID 16169070, 16713569]; RAB10 (Y2H) [PMID 17145710, 17353931]; EPB41 (Y2H) [PMID 17145710, 17353931]; OPTN (IP) [PMID 11137014, 16189514]; GDI2 (IP) [PMID 16189514]; SYTL4 (IP) [PMID 16189514]; RABIF [PMID 16541104]; OCRL [PMID 16902405]